Hprt1 (MGI:MGI:96217)
Organism: Mus musculus
Type: Gene Ontology causal activity model

Annotated activities:
- Hprt1 has hypoxanthine phosphoribosyltransferase activity; occurs in ovary [mutant phenotype: MGI:MGI:51991]
- Hprt1 has hypoxanthine phosphoribosyltransferase activity; occurs in spleen [mutant phenotype: MGI:MGI:51991]
- Hprt1 has hypoxanthine phosphoribosyltransferase activity; occurs in tongue [mutant phenotype: MGI:MGI:51991]
- Hprt1 has hypoxanthine phosphoribosyltransferase activity; occurs in blood [mutant phenotype: MGI:MGI:51991]
- Hprt1 has hypoxanthine phosphoribosyltransferase activity; occurs in astrocyte; occurs in cerebral cortex [mutant phenotype: PMID 10037486]
- Hprt1 has hypoxanthine phosphoribosyltransferase activity; occurs in cerebellum [mutant phenotype: MGI:MGI:51991]
- Hprt1 has hypoxanthine phosphoribosyltransferase activity; occurs in liver [mutant phenotype: MGI:MGI:51991]
- Hprt1 has hypoxanthine phosphoribosyltransferase activity [direct assay, mutant phenotype: PMID 1235912, PMID 12944494, PMID 198184, PMID 204065, PMID 2890215, PMID 2906327, PMID 291939, PMID 3029599, PMID 3243423, PMID 3821905, PMID 540025, PMID 6251472, PMID 6326107, PMID 6852525, PMID 8492116, PMID 8878108, PMID 8894695, PMID 943046]
- Hprt1 has identical protein binding; input Hprt1 [physical interaction: PMID 11591653]
- Hprt1 acts causally upstream of or within lymphocyte proliferation [mutant phenotype: PMID 12944494]
- Hprt1 acts causally upstream of or within dopamine metabolic process (occurs in caudate-putamen) [mutant phenotype: PMID 1432691, PMID 7509865]
- Hprt1 acts causally upstream of or within GMP salvage (occurs in cerebral cortex; occurs in astrocyte) [mutant phenotype: PMID 10037486]
- Hprt1 acts causally upstream of or within adenine metabolic process [genetic interaction: PMID 8894695]
- Hprt1 acts causally upstream of or within not grooming behavior [genetic interaction: PMID 8894695]
- Hprt1 acts causally upstream of or within dopamine metabolic process (occurs in dopaminergic neuron; occurs in caudate-putamen) [mutant phenotype: PMID 9886073]
- Hprt1 acts causally upstream of or within purine ribonucleotide salvage [genetic interaction, mutant phenotype: PMID 12944494, PMID 8485579, PMID 8492116]
- Hprt1 acts causally upstream of or within grooming behavior [genetic interaction: PMID 8485579]
- Hprt1 acts causally upstream of or within purine ribonucleotide salvage (occurs in astrocyte; occurs in cerebral cortex) [mutant phenotype: PMID 10037486]
- Hprt1 acts causally upstream of or within hypoxanthine metabolic process (occurs in cerebral cortex; occurs in astrocyte) [mutant phenotype: PMID 10037486]
- Hprt1 acts causally upstream of or within central nervous system neuron development (results in development of caudate-putamen) [mutant phenotype: PMID 9886073]
- Hprt1 acts causally upstream of or within dendrite morphogenesis (occurs in cerebral cortex; occurs in dopaminergic neuron) [mutant phenotype: PMID 11297820]
- Hprt1 acts causally upstream of or within hypoxanthine metabolic process [curator inference, mutant phenotype: PMID 1235912, PMID 3029599]
- Hprt1 acts causally upstream of or within locomotory behavior [mutant phenotype: PMID 12812988]
- Hprt1 acts causally upstream of or within cerebral cortex neuron differentiation (occurs in cerebral cortex; results in acquisition of features of dopaminergic neuron) [mutant phenotype: PMID 11297820]
- Hprt1 acts causally upstream of or within response to amphetamine [mutant phenotype: PMID 1432691, PMID 1777100]
- Hprt1 acts causally upstream of or within striatum development (results in development of caudate-putamen) [mutant phenotype: PMID 9886073]
- Hprt1 acts causally upstream of or within T cell mediated cytotoxicity [mutant phenotype: PMID 12944494]
Other statements:
- Hprt1 (located in cytoplasm (part of cerebellum; part of Purkinje cell)) [direct assay: PMID 8193672]
- Hprt1 (located in cytoplasm (part of hippocampus; part of pyramidal neuron)) [direct assay: PMID 8193672]